One subsystem of Published model iRS1597, a genome-scale metabolic model of Arabidopsis thaliana: 3 reactions and 4 genes.
The model file names no subsystems; reactions are grouped by the subsystem or pathway that their identifiers have in BiGG, VMH, KEGG or MetaCyc, so a group may be only a fragment of its pathway.

1. R05963_c
   H2O + Glycan (G00094_c) <-> N-Acetyl-D-galactosamine + Glycan (G00093_c)  (cytoplasm)
   Genes: HEXO2 or HEXO1

2. R05961_c
   H2O + Glycan (G00093_c) <-> alpha-D-Galactose + Glycan (G00092_c)  (cytoplasm)
   Genes: AT3G56310

3. galactoside 2-alpha-L-fucosyltransferase / xyloglucan alpha-(1,2)-fucosyltransferase (FUT1) (FT1)
   GDP-L-fucose + Glycan (G00097_c) <-> GDP + Glycan (G00099_c)  (cytoplasm)
   Genes: FT1

Genes: AT3G56310, HEXO2, HEXO1, FT1

Subsystem: Glycosphingolipid biosynthesis - globo series